Coenzyme A biosynthesis in Brucella suis (strain ATCC 23445 / NCTC 10510)

Class: Cofactor biosynthesis

Sub-pathway: CoA from (R)-pantothenate
Step 1 of 5: Pantothenate kinase, gene coaA (BSUIS_A1929), UniProt B0CJI8, EC 2.7.1.33
  (R)-pantothenate + ATP = (R)-4'-phosphopantothenate + ADP + H(+) [RHEA:16373]
  Location: Cytoplasm
  Evidence for the pathway: by sequence model
Step 4 of 5: Phosphopantetheine adenylyltransferase, gene coaD (BSUIS_A1142), UniProt B0CGP5, EC 2.7.7.3
  (R)-4'-phosphopantetheine + ATP + H(+) = 3'-dephospho-CoA + diphosphate [RHEA:19801]
  Cofactors: Mg(2+)
  Location: Cytoplasm
  Evidence for the pathway: by sequence model
